L-fucose degradation in Bacteroides thetaiotaomicron (strain ATCC 29148 / DSM 2079 / JCM 5827 / CCUG 10774 / NCTC 10582 / VPI-5482 / E50)

Class: Carbohydrate degradation

Sub-pathway: L-lactaldehyde and glycerone phosphate from L-fucose
Step 1 of 3: L-fucose isomerase, gene fucI (BT_1273), UniProt Q9RQ13, EC 5.3.1.25
  L-fucose = L-fuculose [RHEA:17233]
  Cofactors: Mn(2+)
  Location: Cytoplasm
  Function: Converts the aldose L-fucose into the corresponding ketose L-fuculose.
  Evidence for the pathway: by sequence model
